WBP2 (Homo sapiens): relations recorded in PhosphoSitePlus

WBP2 has its phosphorylation controlled by SRC [PMID 20736484, 21642474]; YES1 [PMID 20736484, 21642474].